Reaction: CMP (MNXM1103302) + GP1c (MNXM13320) = CMP-N-acetyl-beta-neuraminate (MNXM1103953) + a ganglioside GQ1c (d18:1(4E)) (MNXM9260)
Not balanced or not checked.

The same reaction in each source database:
- BiGG: H+ + CMP C9H12N3O8P + GP1c = CMP-N-acetylneuraminate + GQ1c
- ModelSEED: CMP-N-acetylneuraminate + GQ1c = CMP + GP1c

Names: Alpha-N-acetylgalactosaminide alpha-2,6-sialyltransferase 2

Source identifiers: BiGG ST6GALNAC28_cho, ModelSEED rxn39554
MetaNetX MNXR189876
